GsfF, Cytochrome P450 (MITE MITE0000469; uniprot D7PI20, genpept ADI24958.2)

Organism: Penicillium aethiopicum
Cluster: griseofulvin, epidechlorogriseofulvin (MIBiG BGC0000070)
Cofactors: Heme, NADP, Fe
Catalyzes the intramolecular coupling reaction of griseophenone B in the griseofulvin pathway yielding desmethyl-dehydrogriseofulvin A.

Reaction 1: cyclization. GsfF catalyzes the intramolecular coupling reaction of griseophenone B, through either a di-radical ring coupling mechanism or an arene oxide intermediate. CYP oxireductase is required.
  COc1cc(O)c(C(=O)c2c(C)cc(O)cc2OC)c(O)c1Cl => COC1=CC(=O)C=C(C)[C@@]12Oc1c(Cl)c(OC)cc(O)c1C2=O (Oxidative coupling of orcinol and phloroglucinol yielding desmethyl-dehydrogriseofulvin A) [intermediate]
  reaction SMARTS: [#6:1]-[#8:2]-[#6:3]1:[#6:22](-[Cl:23]):[#6:20](-[#8:21]):[#6:7](-[#6:8](-[#6:10]2:[#6:17](-[#8:18]-[#6:19]):[#6:16]:[#6:14](-[#8]):[#6:13]:[#6:11]:2-[#6:12])=[#8:9]):[#6:5](-[#8:6]):[#6:4]:1>>[#6:1]-[#8:2]-[#6:3]1:[#6:22](-[Cl:23]):[#6:20]2-[#8@@:21]\[#6@@:10]3(/[#6:8](=[#8:9])-[#6:7]:2:[#6:5](-[#8:6]):[#6:4]:1)-[#6:17](-[#8:18]-[#6:19])=[#6:16]-[#6:14](=[#8:2])-[#6:13]=[#6:11]-3-[#6:12]
  Rhea 73935
  evidence: Heterologous expression, In vitro assay, Knock-out studies; doi:10.1021/cb400541z

References: doi:10.1021/cb400541z, doi:10.1016/j.chembiol.2010.03.015